# Wax ester
KEGG compound C01629

## Reactions
Wax ester + H2O <=> Long-chain alcohol + Long-chain carboxylate (R02042, EC 3.1.1.50)
Long-chain acyl-CoA <=> Wax ester (R09474, EC 2.3.1.20)
Long-chain acyl-CoA + Long-chain alcohol <=> CoA + Wax ester (R13459, EC 2.3.1.75)

## Pathways
Cutin, suberine and wax biosynthesis (map00073)
Biosynthesis of secondary metabolites (map01110)

## Comment
Generic compound in reaction hierarchy

## Cross-references
PubChem: 4779
ChEBI: 10036
